Pathway figure: Autophagy in metabolic syndrome: breaking the wheel by targeting the renin–angiotensin system
Paper: Autophagy in metabolic syndrome: breaking the wheel by targeting the renin–angiotensin system. Kalhara R. Menikdiwela, et al. Cell Death Dis. 2020 Feb;11(2):87. PMC6997396, F5
Possible Homo sapiens genes, matched automatically to the figure's text: TSC1, TSC2, MTOR, TG

Caption: Autophagic activity is significantly reduced in hepatocytes during obesity. Inhibition of autophagy promotes hepatocyte lipid accumulation, malfunction of mitochondria, and cell stresses including ER stress. This, in turn, induces insulin resistance, results in a fatty liver and disrupts the normal liver functions. Induced insulin secretion due to metabolic syndrome will directly affect the autophagy process by activating mTOR and inhibiting the FoxO via PI3K/Akt pathway. Moreover, increased calpain 2 will further inhibit autophagy and increase amino acid concentrations which may contribute to upregulation of mTOR activity during obesity and metabolic syndrome.
